BirA regulon
Vibrio angustum S14, RegPrecise 3

Biological process: Biotin biosynthesis
Effector: Biotin
Regulator family: BirA
Regulator locus tag: VAS14_00306
Regulog: BirA - Vibrionales
Regulator type: Transcription factor
Regulation mode: repressor
Size: 5 genes in 2 operons
Method: comparative genomics reconstruction; positions are relative to the first gene's start codon

Regulated operons:
- bioB-bioF-bioC-bioD. Site: ATGTAAACC-(15)-AGTTGACAG at -213 (score 8.4). Genes: bioB (VAS14_01401): Biotin synthase (EC 2.8.1.6); bioF (VAS14_01406): 8-amino-7-oxononanoate synthase (EC 2.3.1.47); bioC (VAS14_01411): Biotin synthesis protein bioC; bioD (VAS14_01416): Dethiobiotin synthetase (EC 6.3.3.3).
- bioA. Site: CTGTCAACT-(15)-GGTTTACAT at -35 (score 8.4). Genes: bioA (VAS14_01396): Adenosylmethionine-8-amino-7-oxononanoate aminotransferase (EC 2.6.1.62).
